RHEA:33859: versicolorin B synthase

Enzyme classification: EC 4.2.1.143, versicolorin B synthase
Equation: (2S-3S)-versiconal hemiacetal = versicolorin B + H2O
Left side:
- (2S-3S)-versiconal hemiacetal [(2S-3S)-versiconal hemiacetal(1−)]: CHEBI:77950; formula C18H13O8, charge -1; SMILES O=C1c2cc([O-])cc(O)c2C(=O)c2c1cc1c(c2O)[C@H](CCO)[C@@H](O)O1
Right side:
- versicolorin B [versicolorin B(1−)]: CHEBI:77951; formula C18H11O7, charge -1; SMILES O=C1c2cc([O-])cc(O)c2C(=O)c2c1cc1c(c2O)[C@@H]2CCO[C@@H]2O1
- H2O [water]: CHEBI:15377; formula H2O, charge 0; SMILES O
Reaction SMILES (left to right): O=C1C2=C(C(=O)C3=C1/C=C1\O[C@H](O)[C@@H](CCO)\C1=C\3O)C(O)=CC([O-])=C2>>[H][C@]12OCC[C@@]1([H])C1=C(O)/C3=C(/C=C/1O2)C(=O)C1=C(C3=O)C(O)=CC([O-])=C1.[H]O[H]
Status: approved, chemically balanced.
Gene Ontology function: GO:0046572 versicolorin B synthase activity
Cross-references: MetaCyc RXN-9494; KEGG R10402

Enzymes curated in Swiss-Prot (4 proteins, 4 organisms):
- Aspergillus parasiticus (strain ATCC 56775 / NRRL 5862 / SRRC 143 / SU-1): aflK, Versicolorin B synthase (Q12062; experimental; PMID:14602595, PMID:15932995, PMID:1731640, PMID:8784203)
- Aspergillus nidulans (strain FGSC A4 / ATCC 38163 / CBS 112.46 / NRRL 194 / M139) (Emericella nidulans): stcN, Versicolorin B synthase stcN (C8VDT4; by similarity)
- Dothistroma septosporum (Red band needle blight fungus) (Mycosphaerella pini): vbsA, Versicolorin B synthase (A4UHS8; by similarity)
- Dothistroma septosporum (strain NZE10 / CBS 128990) (Red band needle blight fungus) (Mycosphaerella pini): vbsA, Versicolorin B synthase (M2Y151; by similarity)

Literature: PMID:1731640, PMID:8784203
